ID2 (Homo sapiens): relations recorded in PhosphoSitePlus

ID2 has its phosphorylation controlled by CDK1 [PMID 24719451, 26756672, 27251275, 27869121, 35440621]; DYRK1B [PMID 26735018, 26756672, 35440621].